MIR342: innate immunity interactions
Curated in InnateDB. Organism: Homo sapiens.

- MIR342 interacts with SREBF2 (transcriptional regulation; MIR342 rna, SREBF2 rna). enzymatic study, epithelial cell, embryonic kidney cell line, PMID 26938778